Pathway figure: Spasmolytic polypeptide-expressing metaplasia in gastric mucosal diseases
Paper: Role of spasmolytic polypeptide-expressing metaplasia in gastric mucosal diseases. Xi Liu, et al. Am J Cancer Res. 2023;13(5):1667-1681. PMC10244109, F2

Caption: The origin, models, and regulatory pathways of SPEM and its role in gastric mucosal injury (Red up arrow indicates signaling pathway upregulation or activation).
